Protein: KPNA4 (karyopherin subunit alpha 4)
Species: Homo sapiens
Database: PhosphoSitePlus regulatory sites
Protein type: Adaptor/scaffold; Chaperone; Karyopherin; Nuclear import
UniProt: O00629

Modified sites with a known effect (1):
- S60 phosphorylation: HEDICEDsDIDGDYR | domain IBB | function: activity, induced; molecular association, regulation | process: cell growth, induced; signaling pathway regulation | protein binding: RREB1 (induced) | note: Ras/ERK signaling | PMID 31822798
